Candidate Homo sapiens genes, from OCR of the figure and alias matching: GABPA, NFE2L2, HMOX1, SLCO6A1, GSTK1, GSTA1, GSTA2, GSTA3, GSTA4, GSTA5, GSTM1, GSTM2, GSTM3, GSTM4, GSTM5, GSTO1, GSTO2, GSTP1, GSTT1, GSTT2, GSTZ1, GSTT2B, SLC35A2, UGT1A, UGT1A1, UGT1A2P, UGT1A3, UGT1A4, UGT1A5, UGT1A6, UGT1A7, UGT1A8, UGT1A9, UGT1A10, UGT1A11P, UGT1A12P, UGT1A13P, UGT2A1, UGT2A2, UGT2A3, UGT2B4, UGT2B7, UGT2B10, UGT2B11, UGT2B15, UGT2B17, UGT2B24P, UGT2B25P, UGT2B26P, UGT2B27P, UGT2B28, UGT2B29P, UGT3A1, UGT3A2, UGT8, NQO1, NFKB1, PTGS2, NOS2, ISYNA1

Caption: Correlation between Nrf2 and NF-κB in counteracting inflammation-associated cancer. Activation of Nrf2 after binding to antioxidant response element (ARE) leads to the production of antioxidant enzymes (HO-1, UGT, NQO1, GST), which can lead to suppression of NF-κB. This leads to indirect inhibition of NF-κB targets enzymes such as NO, COX-2, and iNOS. The overall effect is a reduction in oxidative stress and inflammation by the Nrf2 pathway, which can serve as a valuable target in preventing inflammation-associated cancer.
Paper: Role of Nrf2, STAT3, and Src as Molecular Targets for Cancer Chemoprevention. Haseeb Ahsan, et al. Pharmaceutics. 2022 Sep;14(9):1775. PMC9505731, F3
Pathway figure: Nrf2, STAT3, and Src as Molecular Targets for Cancer Chemoprevention
